THRAP3 (Homo sapiens): relations recorded in Comparative Toxicogenomics Database
Gene-to-gene relations here were derived automatically, often by joining two papers through a shared chemical. They need not mean that one gene acts on the other.

THRAP3 has its state changed by ADIPOQ [PMID 19081562, 27156127]; AKR1C3 [PMID 19010312, 20036328, 27156127]; BMP15 [PMID 22366471, 27156127]; BMP2 [PMID 23313114, 27156127]; CGA [PMID 19501113, 20378682, 22451503, 27156127]; CGB3 [PMID 8263139, 18191855, 19368227, 20130263, 22429990, 22461451 and 2 more]; CGB5 [PMID 8263139, 18191855, 19368227, 20130263, 22429990, 22461451 and 2 more]; CGB8 [PMID 8263139, 18191855, 19368227, 20130263, 22429990, 22461451 and 2 more]; COMT [PMID 15288375, 27156127]; CYP19A1 [PMID 9435150, 16024248, 16030167, 16054388, 16569475, 21259292 and 4 more]; CYP1A1 [PMID 27156127, 31374317]; CYP2C19 [PMID 9714305, 27156127]; ESR1 [PMID 16061840, 27156127]; ESRRA [PMID 20351196, 27156127]; FGF8 [PMID 27156127]; FGF9 [PMID 22798350, 27156127]; FSHB [PMID 8263139, 17028438, 18535249, 19081562, 19501113, 22067323 and 12 more]; GDF9 [PMID 22366471, 27156127]; HSD17B1 [PMID 16054388, 18855374, 27156127]; HSD17B12 [PMID 16166196, 17280614, 17641292, 27156127]; HSD17B2 [PMID 16054388, 27156127]; HSD17B4 [PMID 16054388, 27156127]; HSD17B7 [PMID 16054388, 27156127]; IGF1 [PMID 17656051, 19081562, 21239528, 21315524, 22798350, 23152920 and 2 more]; IGF2 [PMID 24055520, 27156127].
THRAP3 has its state changed by LHB [PMID 8263139, 19394185, 23433069, 27156127]; NAMPT [PMID 23315983, 27156127]; OGA; PRL [PMID 2943108, 12650681, 27156127]; SULT1E1 [PMID 27156127]; TGFB1 [PMID 18635743, 27156127]; TNF [PMID 16030167, 27156127].
THRAP3 is affected by 17beta-estradiol [PMID 27156127]; 17beta-hydroxy-5alpha-androstan-3-one [PMID 29581250]; 4,4'-sulfonyldiphenol [PMID 34186270]; Bisphenol B [PMID 34186270]; FR900359 [PMID 37730182]; Resveratrol [PMID 23557933]; all-trans-retinoic acid [PMID 21934132]; aristolochic acid A [PMID 33212167]; benzo[a]pyrene [PMID 27901495]; bisphenol A [PMID 32145629, 34186270]; bisphenol F [PMID 31601247]; caffeine [PMID 35688186]; carcinogenic agent [PMID 22269147]; clozapine [PMID 34122009]; coumarin [PMID 35688186]; crocidolite asbestos [PMID 17331233]; enzyme inhibitor [PMID 23301498]; fulvestrant [PMID 31601247]; hydralazine [PMID 17183730]; irinotecan [PMID 18927307]; ivermectin [PMID 32959892]; methylparaben [PMID 31745603]; ribonucleotide; sunitinib [PMID 31533062]; temozolomide [PMID 31758290].
THRAP3 is affected by thimerosal [PMID 27188386]; valproic acid [PMID 17183730]; vorinostat [PMID 27188386].
THRAP3 is in a complex with ESR1.